Relations of Homo sapiens RN7SL165P in Comparative Toxicogenomics Database, through Pathway Commons

RN7SL165P is affected by aristolochic acid A [PMID 33212167]; testosterone [PMID 33359661].